Selenocompound metabolism (pathway)

ModelSEED model template for archaea, version 6. Each reaction is followed by the functional roles that bring it into a model.

H2O + ATP + Selenide => Phosphate + AMP + 2 H+ + Selenophosphate (rxn02569; conditional)
  requires: Selenide,water dikinase (EC 2.7.9.3)
H2O + Selenomethionine <=> NH3 + 2-Oxobutyrate + Methaneselenol (rxn03263; conditional)
S-Adenosyl-L-methionine + Selenomethionine <=> S-Adenosyl-homocysteine + Se-Methylselenomethionine (rxn03265; conditional)
ATP + Selenate => PPi + H+ + Adenylylselenate (rxn03373; conditional)
Selenocysteine + O-Succinylhomoserine <=> Succinate + H+ + Selenocystathionine (rxn03383; conditional)
H2O + Selenocystathionine <=> NH3 + Pyruvate + Selenohomocysteine (rxn03379; conditional)
Selenocysteine + O-Phosphorylhomoserine => Phosphate + H+ + Selenocystathionine (rxn06820; conditional)
S-Adenosyl-L-methionine + Selenocysteine <=> S-Adenosyl-homocysteine + H+ + Se-Methylselenocysteine (rxn11633; conditional)